Pathway figure: Distribution between short and long flap removal pathways
Paper: Polymerase Dynamics at the Eukaryotic DNA Replication  Fork. Peter M. J. Burgers. J Biol Chem. 2009 Feb 13;284(7):4041-4045. PMC2640984, F3
Text mining of the figure suggests these Homo sapiens genes: DNA2, PIF1, FEN1

Caption: Distribution between short and long flap removal pathways. The main pathway (thick arrows) involves limited strand displacement by Pol δ, followed by FEN1 cutting of the single nucleotide flap. This process is iterated until all initiator RNA (iRNA; red) is degraded (Nick Translation). Long flap formation (dashed arrows) results from excessive strand displacement synthesis. It is reduced by the exonuclease (Exo) activity of Pol δ (Idling) and promoted by the actions of Pol32 or Pif1. Dna2 cuts long flaps that are further degraded to precise nicks by FEN1 or the exonuclease activity of Pol δ (Long Flap Processing).
